Glucose sensing of AMPK on lysosome surface
Lysosome: Signaling Hub for Metabolic Sensing and Longevity. Marzia Savini, et al. Trends Cell Biol. ;29(11):876-887. PMC7135937, F3

Upon glucose depletion, the level of fructose 1,6-biphosphate (FBP) derived from the glycolysis pathway decreases. The glycolytic enzyme aldolase, which normally binds to the v-ATPase complex in FBP-loading state on the lysosome surface, becomes unoccupied upon FBP deprivation. The dissociation of FBP alters the interaction between aldolase and the v-ATPase-Ragulator complex, resulting in the formation of a protein complex consisting of the v-ATPase, Ragulator, AXIN, LKB1, and AMPK at the lysosome surface and the activation of AMPK. Activated AMPK phosphorylates multiple downstream substrates, and several examples are listed.
